Organism: Edwardsiella tarda EIB202
Source: RegPrecise 3
Regulator type: RNA regulatory element
Size: 7 genes in 3 operons
Method: comparative genomics reconstruction; positions are relative to the first gene's start codon

Regulated operons:
Operon thiC-thiE
  Element: CGCTATCTTGTCGGA... at -227 (score 71.7)
  thiC (ETAE_0178): Phosphomethylpyrimidine synthase ThiC
  thiE (ETAE_0177): Thiamin-phosphate pyrophosphorylase (EC 2.5.1.3)
Operon thiM-thiD
  Element: CAACTGACTCGGGGT... at -130 (score 69.6)
  thiM (ETAE_1058): Hydroxyethylthiazole kinase (EC 2.7.1.50)
  thiD (ETAE_1059): Phosphomethylpyrimidine kinase (EC 2.7.4.7)
Operon thiB-thiP-thiQ
  Element: CGCCGTCTCAACGGG... at -141 (score 66.1)
  thiB (ETAE_0610): Thiamin ABC transporter, substrate-binding component
  thiP (ETAE_0609): Thiamin ABC transporter, transmembrane component
  thiQ (ETAE_0608): Thiamin ABC transporter, ATPase component / Thiamine transport ATP-binding protein thiQ

Regulon: TPP regulon
Biological process: Thiamine biosynthesis
Effector: Thiamine pyrophosphate
Regulator family: RF00059
Regulog: TPP - Enterobacteriales
